Ligand: tivozanib
Type: synthetic organic, approved drug

Targets:
1. fms related receptor tyrosine kinase 1 [FLT1] (inhibitor, inhibition; pIC50 9.7; human; PMID 23098265)
2. fms related receptor tyrosine kinase 4 [FLT4] (inhibitor, inhibition; pIC50 9.6; human; PMID 23098265)
3. kinase insert domain receptor [KDR] (inhibitor, inhibition; pIC50 9.8; human; PMID 23098265)